C30 carotenoid biosynthesis (BRENDA pathway; reactions matched in BKMS-react)

1. 4,4'-diapolycopene + 4 reduced acceptor + 4 O2 = 4,4'-diapolycopenedial + 4 acceptor + 6 H2O
   enzyme: diapolycopene oxygenase (EC 1.14.99.44)
   note: natural substrates, generic, polymer
   ids: MetaCyc RXN-12223; BRENDA BR49608,BS416266
2. 2 (2E,6E)-farnesyl diphosphate = diphosphate + presqualene diphosphate
   enzyme: presqualene diphosphate synthase (EC 2.5.1.103); squalene synthase (EC 2.5.1.21) [Homo sapiens FDFT1; Mus musculus Fdft1; Saccharomyces cerevisiae S288C ERG9; Arabidopsis thaliana SQS1]; 4,4'-diapophytoene synthase (EC 2.5.1.96)
   note: first step of two-step reaction (R06223, R00702+R02872)   first step of two-step reaction (R07652, R00702+R09793); This reaction is catalyzed by the presqualene diphosphate synthase (SSL-1) enzyme of the green alga |FRAME: TAX-869301|. However, it is also a partial reaction catalyzed by two different enzymes - |FRAME:RXN-13162 "EC 2.5.1.21, squalene synthase"| and |FRAME: RXN-12321 "EC 2.5.1.96, 4,4'-diapophytoene synthase"|. The product, |FRAME: CPD-465|, is only fromed by the presqualene diphosphate synthase of |FRAME: TAX-38881|. In the other two cases, it is never released from the enzyme and is directly converted to the final product, squalene and 4,4'-diapophytoene, respectively.; natural substrates
   ids: KEGG R00702; MetaCyc RXN-12263; SABIO-RK 1080; BRENDA BR49808
3. 4,4'-diapolycopene-4,4'-dial + 2 H2O + 2 acceptor = 4,4'-diapolycopene-4,4'-dioate + 2 reduced acceptor
   enzyme: 4,4'-diapolycopenoate synthase (EC 1.2.99.10)
   note: natural substrates, generic, polymer
   ids: MetaCyc RXN-12225; BRENDA BR52235
4. 4,4'-diaponeurosporene + AH2 + O2 = 4,4'-diaponeurosporen-4-al + A + H2O
   enzyme: diapolycopene oxygenase (EC 1.14.99.44);  (EC 1.14.99.M5)
   note: natural substrates, generic
   ids: MetaCyc RXN-9306; BRENDA BS416269
5. 4,4' diaponeurosporenoate + UDP-alpha-D-glucose = beta-D-glucosyl 4,4'-diaponeurosporenoate + UDP
   enzyme: 4,4'-diaponeurosporenoate glucosyltransferase (EC 2.4.1.B54)
   note: natural substrates
   ids: BRENDA BR50664
6. presqualene diphosphate = 15-cis-4,4'-diapophytoene + diphosphate
   enzyme: 4,4'-diapophytoene synthase (EC 2.5.1.96); no enzyme assigned
   note: Requires Mn2+. Typical of |FRAME: TAX-1280| and some other bacteria such as |FRAME: TAX-28063| sp.  This is one of two reactions catalyzed by the enzyme.; natural substrates
   ids: MetaCyc RXN-9301; BRENDA BR49809
7. 4,4'-diaponeurosporen-4-al + NADP+ = 4,4'-diaponeurosporenoic acid + NADPH + H+
   enzyme: 4,4'-diaponeurosporen-aldehyde dehydrogenase (EC 1.2.1.B23)
   note: natural substrates
   ids: BRENDA BR50603
8. 15-cis-4,4'-diapophytoene + FAD = all-trans-4,4'-diapophytofluene + FADH2
   enzyme: 4,4'-diapophytoene desaturase (4,4'-diapolycopene-forming) (EC 1.3.8.2); no enzyme assigned
   note: This is one of several successive reactions catalyzed by 4,4'-diapophytoene desaturase.; natural substrates
   ids: MetaCyc RXN-9303; BRENDA BR49746
9. all-trans-4,4'-diapophytofluene + FAD = all-trans-4,4'-diapo-zeta-carotene + FADH2
   enzyme: no enzyme assigned; 4,4'-diapophytoene desaturase (4,4'-diapolycopene-forming) (EC 1.3.8.2)
   note: natural substrates
   ids: MetaCyc RXN-9304; BRENDA BR49747
10. all-trans-4,4'-diapo-zeta-carotene + FAD = all-trans-4,4'-diaponeurosporene + FADH2
   enzyme: 4,4'-diapophytoene desaturase (4,4'-diapolycopene-forming) (EC 1.3.8.2); no enzyme assigned
   note: This is one of several successive reactions catalyzed by 4,4'-diapophytoene desaturase.; natural substrates
   ids: MetaCyc RXN-9305; SABIO-RK 13047; BRENDA BR49748
11. all-trans-4,4'-diaponeurosporene + FAD = all-trans-4,4'-diapolycopene + FADH2
   enzyme: no enzyme assigned; 4,4'-diapophytoene desaturase (4,4'-diapolycopene-forming) (EC 1.3.8.2)
   note: This is one of several successive reactions catalyzed by 4,4'-diapophytoene desaturase.; natural substrates, generic, polymer
   ids: MetaCyc RXN-12258; BRENDA BR49749
Gene names in square brackets are Swiss-Prot proteins with that EC number.